Pathway: pyridoxal 5'-phosphate biosynthesis
Organism: Corynebacterium efficiens (strain DSM 44549 / YS-314 / AJ 12310 / JCM 11189 / NBRC 100395)

Class: Cofactor biosynthesis

Member: Pyridoxal 5'-phosphate synthase subunit PdxS, gene pdxS (CE1779), UniProt Q8FPJ9, EC 4.3.3.6
  aldehydo-D-ribose 5-phosphate + D-glyceraldehyde 3-phosphate + L-glutamine = pyridoxal 5'-phosphate + L-glutamate + phosphate + 3 H2O + H(+) [RHEA:31507]
  Evidence for the pathway: by sequence model
